Organism: Salmonella paratyphi A (strain AKU_12601)

Member: Glutarate 2-hydroxylase, gene glaH (SSPA2467), UniProt B5BEK3, EC 1.14.11.64
  glutarate + 2-oxoglutarate + O2 => (S)-2-hydroxyglutarate + succinate + CO2 [RHEA:13821]
  Cofactors: Fe(2+)
  Function: Acts as an alpha-ketoglutarate-dependent dioxygenase catalyzing hydroxylation of glutarate (GA) to L-2-hydroxyglutarate (L2HG). Functions in a L-lysine degradation pathway that proceeds via cadaverine, glutarate and L-2-hydroxyglutarate.
  Evidence for the pathway: by sequence model

Pathway: Amino-acid degradation in Salmonella paratyphi A (strain AKU_12601).
